Isopentenyl-diphosphate Delta-isomerase (IDI1, YPL117C, UniProt P15496); also called Isopentenyl pyrophosphate isomerase, IPP isomerase

Organism: Saccharomyces cerevisiae S288C
EC: 5.3.3.2
Location: Cytoplasm
General function: Involved in isopentenyl-diphosphate delta-isomerase activity
Specific function: Catalyzes the 1,3-allylic rearrangement of the homoallylic substrate isopentenyl (IPP) to its highly electrophilic allylic isomer, dimethylallyl diphosphate (DMAPP)

Pathways
Cholesterol biosynthesis and metabolism CE(10:0) (PW002545); Cholesterol biosynthesis and metabolism CE(12:0) (PW002548); Cholesterol biosynthesis and metabolism CE(14:0) (PW002544); Cholesterol biosynthesis and metabolism CE(16:0) (PW002550); Cholesterol biosynthesis and metabolism CE(18:0) (PW002551); Terpenoid backbone biosynthesis (ec00900)

Reactions
Isopentenyl pyrophosphate <=> Dimethylallylpyrophosphate
Isopentenyl pyrophosphate => Dimethylallylpyrophosphate

Metabolites
Dimethylallylpyrophosphate; Isopentenyl pyrophosphate

Gene Ontology
Function: intramolecular oxidoreductase activity, transposing C=C bonds; isopentenyl-diphosphate delta-isomerase activity; catalytic activity; hydrolase activity; isomerase activity; intramolecular oxidoreductase activity
Process: metabolic process; primary metabolic process; lipid metabolic process; cellular lipid metabolic process; isoprenoid metabolic process; isoprenoid biosynthetic process

References
PMID 2681212, PMID 9169875, PMID 2223785, PMID 7908830, PMID 14562106, PMID 17563356, PMID 18407956